EC 3.2.1.183: UDP-N-acetylglucosamine 2-epimerase (hydrolysing) (BRENDA) (part 2 of 2)
Reaction: UDP-N-acetyl-alpha-D-glucosamine + H2O = N-acetyl-D-mannosamine + UDP

Protein in Mus musculus: Gne (Q3UW64), Gne (Q91WG8) (Gne (Q3UW64): isozyme mGne2; Gne (Q91WG8): isozyme mGne1) [Yardeni 2013]
Function in Mus musculus: malfunction (GNE myopathy is autosomal recessive inherited and characterized by adult onset, slowly progressive muscle weakness and atrophy) [Yardeni 2013]; physiological function (mGne2 encoding transcript may act as a tissue-specific regulator of sialylation) [Yardeni 2013]
Expression in Mus musculus: up-regulated (treatment of knock-in Gne p.M712T mouse model with N-acetylmannosamine, the Gne transcript expression, in particular mGne2, increases significantly, likely resulting in increased Gne enzymatic activities, especially in kidney and skeletal muscle) [Yardeni 2013]; up-regulated (treatment of knock-in Gne p.M712T mouse model with N-acetylmannosamine, the Gne transcript expression, in particular mGne2, increases significantly, likely resulting in increased Gne enzymatic activities, especiallyin kidney and skeletal muscle) [Yardeni 2013]
Source tissue in Mus musculus: mGne1 is the ubiquitously expressed, major mouse isoform, isozyme mGne2 encoding transcript is differentially expressed, quantitative real-time PCR isozyme expression analysis [Yardeni 2013]; mGne2 encoding transcript is differentially expressed mGne2. Expression is significantly increased the first 2 days of life, possibly reflecting the high sialic acid demand during this period, quantitative real-time PCR isozyme expression analysis [Yardeni 2013]
Variants in Mus musculus: tissues of the knock-in Gne p.M712T mouse model have similar mGne transcript expression levels among genotypes, indicating no effect of the mutation on mRNA expression [Yardeni 2013]
Subunits in Mus musculus: isozyme Gne2, secondary structure comparison with the human isozyme Gne2, the isozymes differ most in the N-terminal extension of 31 amino acids [Yardeni 2013]; isozyme mGne1, secondary structure comparison with the human isozyme hGne1. The four homologous amino acid changes between mGne1 and hGNE1 are all located in the ManNAc kinase activity encoding domain of Gne; N447S and L523M in an alpha-helix domain, and R481Q and I484V in a coil domain, overview [Yardeni 2013]
Cloning in Mus musculus: gene Gne1, sequence comparison with the human isozyme Gne1 [Yardeni 2013]; gene Gne2, sequence comparison with the human isozyme Gne2 [Yardeni 2013]
Names used in Mus musculus: GNE [Yardeni 2013]; UDP-GlcNAc 2-epimerase/ManNAc kinase [Yardeni 2013]

Protein in Escherichia coli: studied in [Vann 2004, Ringenberg 2003]
Substrates and products in Escherichia coli: UDP-N-alpha-D-acetylglucosamine + H2O -> N-acetyl-alpha-D-mannosamine + UDP (enzyme catalyzes the formation of ManNAc from UDP-GlcNAc via a 2-acetamidoglucal intermediate) [Vann 2004]; UDP-N-acetyl-alpha-D-glucosamine + H2O -> N-acetyl-alpha-D-mannosamine + UDP [Ringenberg 2003]
Metals and ions in Escherichia coli: Mg2+ [Ringenberg 2003]
Function in Escherichia coli: malfunction (neuC is deleted from the chromosome of EV36, a K-12-K1 hybrid, by allelic exchange. Exogenously added sialic acid restores capsule expression to the deletion strain, confirming that NeuC is necessary for sialic acid synthesis. The NeuC homologue from serotype III Streptococcus agalactiae complements deletion mutant) [Vann 2004]
Molecular weight in Escherichia coli: 45000 Da (SDS-PAGE) [Vann 2004]
pH optimum in Escherichia coli: 7.5 (assay at) [Vann 2004, Ringenberg 2003]
Temperature optimum in Escherichia coli: 37 °C (assay at) [Vann 2004, Ringenberg 2003]
Cloning in Escherichia coli: expressed as a His-tagged fusion protein [Ringenberg 2003]
Purification in Escherichia coli: neuC gene is cloned into an intein expression vector [Vann 2004]
Names used in Escherichia coli: neuC [Vann 2004, Ringenberg 2003]; UDP-N-acetylglucosamine 2-epimerase [Vann 2004, Ringenberg 2003]

Protein in Streptococcus pneumoniae: wecB (P27828) (cf. EC5.1.3.14, bifunctional) [Campbell 2000]
Variants in Streptococcus pneumoniae: selenomethionine-substituted UDP-GlcNAc 2-epimerase is used for crystal structure analysis [Campbell 2000]
Crystal structure in Streptococcus pneumoniae: crystal structure of of the selenomethionine-substituted UDP-GlcNAc 2-epimerase enzyme from Escherichia coli is determined at 2.5 resolution by multiple-wavelength anomalous dispersion (MAD) phasing. A structural homology with the enzymes glycogen phosphorylase and T4 phage beta-glucosyltransferase is shown [Campbell 2000]
Names used in Streptococcus pneumoniae: SeMet UDP-GlcNAc 2-epimerase [Campbell 2000]; UDP-N-acetylglucosamine 2-epimerase [Campbell 2000]

Protein in Neisseria meningitidis MC58 group B: studied in [Murkin 2004]
Substrates and products in Neisseria meningitidis MC58 group B: UDP-N-acetyl-alpha-D-glucosamine + H2O -> ? [Murkin 2004]

Substrates and products in Rattus norvegicus Wistar: UDP-N-acetyl-alpha-D-glucosamine + H2O -> N-acetyl-alpha-D-mannosamine + UDP [Hinderlich 1997]

Substrates and products in Escherichia coli K1: UDP-N-alpha-D-acetylglucosamine + H2O -> N-acetyl-alpha-D-mannosamine + UDP (enzyme catalyzes the formation of ManNAc from UDP-GlcNAc via a 2-acetamidoglucal intermediate) [Vann 2004]

Protein in Mus musculus C57/BL6J: Gne (Q3UW64), Gne (Q91WG8) (Gne (Q3UW64): isozyme mGne2; Gne (Q91WG8): isozyme mGne1) [Yardeni 2013]

References:
[Hinderlich 1997] Hinderlich, S.; Stäsche, R.; Zeitler, R.; Reutter, W. A bifunctional enzyme catalyzes the first two steps in N-acetylneuraminic acid biosynthesis of rat liver. Purification and characterization of UDP-N-acetylglucosamine 2-epimerase/N-acetylmannosamine kinase (1997), J. Biol. Chem., 272, 24313-24318.
[Campbell 2000] Campbell, R.E.; Mosimann, S.C.; Tanner, M.E.; Strynadka, N.C. The structure of UDP-N-acetylglucosamine 2-epimerase reveals homology to phosphoglycosyl transferases (2000), Biochemistry, 39, 14993-15001.
[Vann 2004] Vann, W.F.; Daines, D.A.; Murkin, A.S.; Tanner, M.E.; Chaffin, D.O.; Rubens, C.E.; Vionnet, J.; Silver, R.P. The NeuC protein of Escherichia coli K1 is a UDP N-acetylglucosamine 2-epimerase (2004), J. Bacteriol., 186, 706-712.
[Murkin 2004] Murkin, A.S.; Chou, W.K.; Wakarchuk, W.W.; Tanner, M.E. Identification and mechanism of a bacterial hydrolyzing UDP-N-acetylglucosamine 2-epimerase (2004), Biochemistry, 43, 14290-14298.
[Ringenberg 2003] Ringenberg, M.A.; Steenbergen, S.M.; Vimr, E.R. The first committed step in the biosynthesis of sialic acid by Escherichia coli K1 does not involve a phosphorylated N-acetylmannosamine intermediate (2003), Mol. Microbiol., 50, 961-975.
[Yardeni 2013] Yardeni, T.; Jacobs, K.; Niethamer, T.K.; Ciccone, C.; Anikster, Y.; Kurochkina, N.; Gahl, W.A.; Huizing, M. Murine isoforms of UDP-GlcNAc 2-epimerase/ManNAc kinase: secondary structures, expression profiles, and response to ManNAc therapy (2013), Glycoconj. J., 30, 609-618.